DAB2IP: innate immunity interactions
Curated in InnateDB. Organism: Homo sapiens.

- DAB2IP physically interacts with MAP3K5 (physical interaction). coimmunoprecipitation, endothelial cell, EAhy 926 cell, PMID 15310755
- DAB2IP physically interacts with TRAF2 (physical interaction). coimmunoprecipitation, endothelial cell, EAhy 926 cell, PMID 15310755
- RIPK1 physically interacts with DAB2IP (physical interaction). coimmunoprecipitation, endothelial cell, EAhy 926 cell, PMID 15310755
- TNFRSF1A physically interacts with DAB2IP (physical interaction). coimmunoprecipitation, endothelial cell, EAhy 926 cell, PMID 15310755; anti tag coimmunoprecipitation, endothelial cell, aorta, PMID 15310755
- TRADD physically interacts with DAB2IP (physical interaction). coimmunoprecipitation, endothelial cell, EAhy 926 cell, PMID 15310755